(Gal)3(Glc)1(GlcNAc)3(Cer)1 (cpd21563) in ModelSEED biochemistry

KEGG G00077

Formed in:
- UDP-N-acetylglucosamine + nLc6Cer <=> UDP + (Gal)3(Glc)1(GlcNAc)3(Cer)1 (rxn39642)
Consumed in:
- UDP-galactose + (Gal)3(Glc)1(GlcNAc)3(Cer)1 <=> UDP + iso-nLc8Cer (rxn39588)